D-threitol degradation in Mycolicibacterium smegmatis (strain ATCC 700084 / mc(2)155) (Mycobacterium smegmatis)

Class: Carbohydrate metabolism

Member: D-erythrulose-4-phosphate isomerase 1, gene derI1 (MSMEG_3272), UniProt A0QXE5, EC 5.3.1.34
  D-erythrulose 4-phosphate = D-erythrose 4-phosphate [RHEA:48784] PMID:26560079
  Function: Catalyzes the isomerization of D-erythrulose-4P to D-erythrose-4P. Involved in the degradation pathways of erythritol and D-threitol, that allow M.smegmatis to grow on these compounds as the sole carbon source.
  Evidence for the pathway: experimental (PMID:26560079)
Member: D-erythrulose-4-phosphate isomerase 2, gene derI2 (MSMEG_6787), UniProt A0R757, EC 5.3.1.34
  D-erythrulose 4-phosphate = D-erythrose 4-phosphate [RHEA:48784] PMID:26560079
  Function: Catalyzes the isomerization of D-erythrulose-4P to D-erythrose-4P. Involved in the degradation pathways of L-threitol, D-threitol and erythritol, that allow M.smegmatis to grow on these compounds as the sole carbon source.
  Evidence for the pathway: experimental (PMID:26560079)
Member: D-erythrulose kinase, gene derK (MSMEG_3271), UniProt A0QXE4, EC 2.7.1.210
  D-erythrulose + ATP = D-erythrulose 4-phosphate + ADP + H(+) [RHEA:48768] PMID:26560079
  Evidence for the pathway: experimental (PMID:26560079)
Member: D-threitol dehydrogenase, gene dthD (MSMEG_3607), UniProt A0QYC2, EC 1.1.1.403
  D-threitol + NAD(+) = D-erythrulose + NADH + H(+) [RHEA:48748] PMID:26560079
  Function: Catalyzes the NAD-dependent reversible oxidation of D-threitol. Involved in the degradation pathway of D-threitol, that allows M.smegmatis to grow on this compound as the sole carbon source. Does not catalyze the oxidation of xylitol, L-sorbitol, and L-sorbose.
  Evidence for the pathway: experimental (PMID:26560079)
